Grin2b-Lrp8 complex
Mus musculus, CORUM

Functions: synaptic transmission
Purification: coimmunoprecipitation
Reference: PMID 16102539

Subunits (2):
- Lrp8 (low density lipoprotein receptor-related protein 8, apolipoprotein e receptor): Low-density lipoprotein receptor-related protein 8
- Grin2b (glutamate receptor, ionotropic, NMDA2B (epsilon 2)): Glutamate receptor ionotropic, NMDA 2B
